EYA3
Type: protein
Organism: Homo sapiens
Identifier: Q99504
Protein name: Protein phosphatase EYA3

Targets:
EYA3 up-regulates the activity of Six1/Dach (complex) by dephosphorylation. PMID 14628042
EYA3 down-regulates H2AX by dephosphorylation at Tyr143. PMID 20965415